nitrogen fixation I (ferredoxin)

Source: MetaCyc pathway diagram

Processes:
1. 8 a reduced ferredoxin [iron-sulfur] cluster + N2 + ATP + H2O <=> H2 + 8 an oxidized ferredoxin [iron-sulfur] cluster + ADP + 2 ammonium + 6 H+ + phosphate
   catalysed by: [FeMo]-nitrogenase complex (NifH, NifD, NifK); [MoFe]-nitrogenase complex ([MoFe]-nitrogenase complex nitrogenase reductase component monomer, NifK, NifD) (needs or is activated by a [4Fe-4S] iron-sulfur cluster, Mg2+, iron-molybdenum cofactor, an [8Fe-7S] cluster) (inhibited by azide, nitrite, isocyanomethane, nitric oxide, acetylene, H2, hydrogen cyanide, ADP, CO, nitrous oxide)

Identifier: N2FIX-PWY
